Regulated entity: PELP1
Type: protein
Organism: Homo sapiens
Identifier: Q8IZL8
Protein name: Proline-, glutamic acid- and leucine-rich protein 1

Curated causal relations that act on it:
1. MDN1 (Midasin) stabilizes PELP1 by binding.
  Evidence (PMID 27814492; Homo sapiens, HeLa cell): MDN1 Is Physically and Functionally Associated with the Mammalian PELP1 Complex. To more specifically determine a function of mammalian MDN1 in the subnuclear distribution of PELP1-containing pre-60S-particles, we examined PELP1 localization in control cells or cells depleted from MDN1. Importantly, in the absence of MDN1, PELP1 became sequestered in enlarged nucleoli, indicating that MDN1 is involved in the nucleolar release of PELP1-containing pre-60S ribosomes
2. CDK2 (Cyclin-dependent kinase 2) up-regulates PELP1 by phosphorylation at Ser991 (PALPPPEsPPKVQPE).
  Evidence (PMID 20807815; Homo sapiens): We identified ser(477) and ser(991) of pelp1 as cdk phosphorylation sites. we conclude that pelp1 is a novel substrate of interphase cdks and that its phosphorylation is important for the proper function of pelp1 in modulating hormone-driven cell cycle progression and also for optimal e2f transactivation function.
3. CDK4 (Cyclin-dependent kinase 4) up-regulates PELP1 by phosphorylation at Ser991 (PALPPPEsPPKVQPE), Ser477 (ADALKLRsPRGSPDG).
  Evidence (PMID 20807815; Homo sapiens, breast cancer cell): Using site-directed mutagenesis and in vitro kinase assays, we identified ser(477) and ser(991) of pelp1 as cdk phosphorylation sites. we identified pelp1 as a novel substrate of cdks and found that cdk phosphorylation is important for the proper function of pelp1 in modulating hormone-driven cell cycle progression and also for optimal e2f transactivation function.